EC 1.1.1.1: alcohol dehydrogenase (BRENDA) (part 3 of 39)

Protein (continued):
- ADH2 (P00331); Saccharomyces cerevisiae [Maestre 2008]
- ADH3 (A1IIA3), KmADH4 (A1IIA4); Kluyveromyces marxianus, Kluyveromyces marxianus DMKU 3-1042 [Lertwattanasakul 2007]
- ADH3 (H9ZGN0) (i.e. Pichia angusta, HpADH3 is not the major ADH in strain DL-1, gene ADH3); Ogataea angusta, Ogataea angusta DL-1 [Suwannarangsee 2012]
- adh4 (Q09669) (precursor); Schizosaccharomyces pombe [Crichton 2007]
- Adh4 (Q9QYY9) (low-activity isozyme ADH2); Mus musculus [Stroemberg 2004]
- adhA (P74721); Synechocystis sp. PCC 6803, Synechocystis sp. PCC 6803 Kazusa [Haghighi 2020]
- adhA (Q9CEN0); Lactococcus lactis subsp. lactis, Lactococcus lactis subsp. lactis IL1403 [Oh 2014]
- adhB (P0DJA2); Zymomonas mobilis subsp. mobilis, Zymomonas mobilis subsp. mobilis ATCC 31821 [Kannuchamy 2016]
- adhB (Q5M4K4); Streptococcus thermophilus, Streptococcus thermophilus LMG 18311 [Akyol 2015]
- adhE (P0A9Q7); Escherichia coli [Pony 2020]
- adhE (Q0PH30) (strain JW200); Thermoanaerobacter ethanolicus, Thermoanaerobacter ethanolicus JW 200 [Peng 2008]
- adhE (Q1RS84); Chlamydomonas reinhardtii, Chlamydomonas reinhardtii CC-124 [Van Lis 2017]
- ADHE2 (Q70YJ9); Polytomella sp. Pringsheim 198.80 [Atteia 2003]
- adhT (Q6RS93); Parageobacillus thermoglucosidasius, Parageobacillus thermoglucosidasius M10EXG [Jeon 2008]
- ads1 (W8VSK8); Mycobacterium sp. [Takeda 2014]
- alcdh (Q8L3C9); Flavobacterium frigidimaris, Flavobacterium frigidimaris KUC-1 [Kazuoka 2007]
- B0K3U7; Thermoanaerobacter sp. [Basen 2014]
- B0K4A2; Thermoanaerobacter sp., Thermoanaerobacter sp. X514 [Loder 2015, Keller 2017]
- C7IV28; Thermoanaerobacter ethanolicus, Thermoanaerobacter ethanolicus JW200 [Keller 2017]
- Cthe_0423 (A3DCI2); Acetivibrio thermocellus, Acetivibrio thermocellus DSM 1237 [Lo 2015, Biswas 2014, Brown 2011, Chung 2014]
- DQ675534 (B2KJ46) (fragment; CCTCC M203011); Candida parapsilosis [Nie 2007]
- G2I689; Komagataeibacter medellinensis, Komagataeibacter medellinensis NBRC 3288 [Shah 2018]
- Kkor_2048 (C7R702); Kangiella koreensis [Hong 2015]
- P00327; Equus caballus [LeBrun 2004, Meijers 2007, Barzegar 2009, Huang 2018, Plapp 2021]
- P42328; Geobacillus stearothermophilus, Geobacillus stearothermophilus LLD-R, Geobacillus stearothermophilus DSM 2334 [Ceccarelli 2004, Zhang 2007, Kirmair 2015, Guagliardi 1996, Meadows 2014, Meadows 2015, Nagel 2013, Guo 2019]
- P86884; Scyliorhinus canicula [Cederlund 2011]
- Pcal_1311 (A3MVR8); Pyrobaculum calidifontis, Pyrobaculum calidifontis JCM 11548 [Ashraf 2017a]
- PF0075 (E7FHL9); Pyrococcus furiosus [Zhu 2006]
- PF1960 (Q8TZM9); Pyrococcus furiosus [Machielsen 2006, Campbell 2013]
- Q6L0S1; Picrophilus torridus [Hess 2008]
- Q9UXF1; Saccharolobus solfataricus, Saccharolobus solfataricus P2 [Chong 2007]
- Q9ZT38 (gene GmAdh2); Glycine max, Glycine max Enrei [Komatsu 2011]
- Saci_1232 (Q4J9F2); Sulfolobus acidocaldarius, Sulfolobus acidocaldarius DSM 639 [Pennacchio 2013a]
- Saci_2130 (Q4J702), Saci_1232 (Q4J9F2); Sulfolobus acidocaldarius, Sulfolobus acidocaldarius DSM 639 [Pennacchio 2010a]
- sadh (Q8KLT9); Rhodococcus ruber [Borzecka 2013]
- Ta1316 (Q9HIM3) (strain DSM 1728); Thermoplasma acidophilum [Marino-Marmolejo 2009]
- tadh (B2ZRE3); Thermus sp., Thermus sp. ATN1 [Hoellrigl 2008]
- tdh (Q8U259); Pyrococcus furiosus [Kube 2006]
- Teth39_0206 (B0KBJ9); Thermoanaerobacter pseudethanolicus ATCC 3322 [Chung 2015]
- Teth39_0206 (B0KBJ9), Teth39_0218 (B0KBL1); Thermoanaerobacter pseudethanolicus [Chung 2015]
- Teth39_0218 (B0KBL1); Thermoanaerobacter pseudethanolicus ATCC 33223 [Chung 2015]
- TK0845 (Q5JI09); Thermococcus kodakarensis [Wu 2013]
- Tsac_0416 (I3VSF1); Thermoanaerobacterium saccharolyticum, Thermoanaerobacterium saccharolyticum DSM 8691 [Lo 2015]
- W6CX26; Yokenella sp. [Ying 2014]
- YIM1 (P28625); Saccharomyces cerevisiae, Saccharomyces cerevisiae ATCC 204508 [Ouyang 2021]

Reaction and mechanism:
- a primary alcohol + NAD+ = an aldehyde + NADH + H+ (Ser48 is involved in catalysis, isozyme gamma(2)gamma(2)); Homo sapiens [Gibbons 2004]
- a primary alcohol + NAD+ = an aldehyde + NADH + H+ (Theorell-Chance mechanism); Scaptodrosophila lebanonensis, Chlamydomonas moewusii, Brassica napus [Benach 1999, Grondal 1983, Stiborova 1979]
- a primary alcohol + NAD+ = an aldehyde + NADH + H+ (active site structure); Aeropyrum pernix [Guy 2003a]
- a primary alcohol + NAD+ = an aldehyde + NADH + H+ (catalytic mechanism involves a proton relay modulated by the coupled ionization of the active site Lys155/Tyr151 pair, and a NAD+ ribose 2'-OH switch, other active site residues are Ser138 and Trp144, ionization properties, substrate binding, overview); Scaptodrosophila lebanonensis [Koumanov 2003]
- a primary alcohol + NAD+ = an aldehyde + NADH + H+ (class IV alcohol dehydrogenase also functions as retinol dehydrogenase, reaction and kinetic mechanism: asymmetric rapid equilibrium random mechanism with 2 dead-end ternary complexes fro retinol oxidation and a rapid equilibrium ordered mechanism with one dead-end ternary complex for retinal reduction, a unique mechanistic form fro zinc-containing ADH in the medium chain dehydrogenase/reductase superfamily of enzymes); Homo sapiens [Chou 2002]
- a primary alcohol + NAD+ = an aldehyde + NADH + H+ (compulsory-order mechanism with the rate-limiting step being the dissociation of the product enzyme-NAD+ complex); Saccharomyces cerevisiae [Dickinson 1973]
- a primary alcohol + NAD+ = an aldehyde + NADH + H+ (detailed determination of the reaction and kinetic mechanisms, active site structure and determination of amino acid residues involved in catalysis, 3 isozymes); Saccharomyces cerevisiae [Leskovac 2002]
- a primary alcohol + NAD+ = an aldehyde + NADH + H+ (isoenzyme EE and SS: ordered bi bi mechanism); Equus caballus [Dworschack 1977]
- a primary alcohol + NAD+ = an aldehyde + NADH + H+ (kinetic mechanism is random for ethanol oxidation and compulsory ordered for acetaldehyde reduction); Equus caballus [Ryzewski 1980]
- a primary alcohol + NAD+ = an aldehyde + NADH + H+ (mechanism is predominantly ordered with ethanol, but partially random with butanol); Saccharomyces cerevisiae, Schizosaccharomyces pombe [Ganzhorn 1987]
- a primary alcohol + NAD+ = an aldehyde + NADH + H+ (ordered bi bi mechanism with cofactor adding first to form a binary enzyme complex); Homo sapiens [Bosron 1979]
- a primary alcohol + NAD+ = an aldehyde + NADH + H+ (ordered bi-bi mechanism); Equus caballus, Drosophila melanogaster [Adolph 1991, Winberg 1994]
- a primary alcohol + NAD+ = an aldehyde + NADH + H+ (ordered bibi mechanism, structural and functional implications of amino acid residue 47); Mus musculus [Stroemberg 2004]
- a primary alcohol + NAD+ = an aldehyde + NADH + H+ (ordered sequential bibi reaction mechanism, modeling of oxidation kinetic mechanism); Equus caballus [Fontaine 2002]
- a primary alcohol + NAD+ = an aldehyde + NADH + H+ (oxidizes ethanol in an ordered bi-bi mechanism with NAD+ as the first substrate fixed); Meyerozyma guilliermondii [Indrati 1992]
- a primary alcohol + NAD+ = an aldehyde + NADH + H+ (rapid equilibrium random mechanism); Drosophila melanogaster, Drosophila simulans [Heinstra 1988]
- a primary alcohol + NAD+ = an aldehyde + NADH + H+ (reaction mechanism, His51 is involved, but not essential, in catalysis facilitating the deprotonation of the hydroxyl group of water or alcohol ligated to the catalytic zinc); Equus caballus [LeBrun 2004]
- a primary alcohol + NAD+ = an aldehyde + NADH + H+ (sequential reaction mechanism); Rhodococcus ruber [Kosjek 2004]
- a primary alcohol + NAD+ = an aldehyde + NADH + H+ (the catalytic triad consists of Cys44, His67, and Cys154, active site structure); Pseudomonas aeruginosa [Levin 2004]

Natural substrates and products:
- TADH is a NAD(H)-dependent enzyme and shows a very broad substrate spectrum producing exclusively the (S)-enantiomer in high enantiomeric excess (more than 99%) during asymmetric reduction of ketones; Thermus sp., Thermus sp. ATN1 [Hoellrigl 2008]
- activity is severely reduced towards aliphatic alcohols of more than 8 carbon atoms for the free enzyme, but not so with immobilized HLAD, exhibiting an activity towards C22 and C24 aliphatic alcohols higher than 50% of the highest value, obtained with C8; Equus caballus [Cea 2009]
- alcohol dehydrogenase activity may not limit alcohol supply for ester production during ripening; Malus domestica [Defilippi 2005]
- constitutive enzyme; Saccharomyces cerevisiae [Leskovac 1998]
- differences in the activities of total ADH and class I ADH isoenzyme between cancer liver tissues and healthy hepatocytes may be a factor in ethanol metabolism disorders, which can intensify carcinogenesis; Homo sapiens [Jelski 2008a]
- enzyme may be involved in the metabolism of dietary wax esters in salmonid fish; Oncorhynchus mykiss [Bauermeister 1978]
- involvement in the development of male hamster reproductive system; Mesocricetus auratus [Keung 1988]
- key enzyme in ethanol production; Zymomonas mobilis [Kinoshita 1985]
- one constitutive enzyme, ADH-MI and one inducible enzyme, ADH-MII; Candida sp. (in: Saccharomycetales), Candida sp. (in: Saccharomycetales) N-16 [Yabe 1992]
- the bifunctional enzymes commonly produce ethanol from acetyl-CoA with acetaldehyde as intermediate; Chlamydomonas reinhardtii, Chlamydomonas reinhardtii CC-124, Escherichia coli [Van Lis 2017, Pony 2020]
- the enzyme oxidizes alcohols to aldehydes or ketones both for detoxification and metabolic purposes; Scaptodrosophila lebanonensis [Benach 1999]
- the physiological direction of the catalytic reaction is reduction rather than oxidation; Sulfolobus acidocaldarius, Sulfolobus acidocaldarius DSM 639 [Pennacchio 2010a]
- 1-butanol + NAD+ -> butanal + NADH + H+; Homo sapiens [Orywal 2011]
- 2-dehydro-3-deoxy-D-gluconate + NADH + H+ <=> 4-deoxy-L-erythro-5-hexoseulose + NAD+; Sphingomonas sp. A1 [Beer 2018]
- 4-deoxy-L-erythro-5-hexoseulose + NAD+ <=> 2-dehydro-3-deoxy-D-gluconate + NADH + H+ (preferred reaction); Sphingomonas sp. A1 [Beer 2018]
- a primary alcohol + NAD+ -> an aldehyde + NADH + H+ (ADH3 is involved in multiple cellular pathways, as diverse as formaldehyde detoxification, retinoid metabolism and NO homeostasis, ADH3 is considered to play only a minor role in hepatic alcohol metabolism because ethanol concentrations rarely exceed 50 mM); Mus musculus [Staab 2008]
- acetaldehyde + NADH + H+ -> ethanol + NAD+; Saccharomyces cerevisiae [Ouyang 2021]
- acetaldehyde + NADH + H+ -> ethanol + NAD+ (cells with an extra copy of ADH1 display chronological life-span extension. Antioxidant enzymes are induced in 2xADH1 cells. Strains carrying an extra ADH1 copy show extended replicative life span and increased Sir2p activity); Saccharomyces cerevisiae [Reverter-Branchat 2007]
- acetaldehyde + NADH + H+ <=> ethanol + NAD+; Ogataea angusta, Ogataea angusta DL-1, Chlamydomonas reinhardtii, Chlamydomonas reinhardtii CC-124, Escherichia coli [Suwannarangsee 2012, Van Lis 2017, Pony 2020]
- all-trans-retinol + NAD+ -> all-trans-retinal + NADH; Mus musculus [Staab 2008]
- all-trans-retinol + NAD+ <=> all-trans-retinal + NADH (ADH4 might be involved in biosynthesis of retinoic acid); Homo sapiens [Chou 2002]
- allyl alcohol + NAD+ -> acrolein + NADH (product: product is toxic in mouse hepatocytes due to cell protein carbonylation following exposure to crotyl alcohol); Mus musculus [Fontaine 2002]
- cinnamaldehyde + NADH + H+ <=> cinnamyl alcohol + NAD+; Synechocystis sp. PCC 6803, Synechocystis sp. PCC 6803 Kazusa [Haghighi 2020]
- crotyl alcohol + NAD+ -> crotonaldehyde + NADH (product is toxic in mouse hepatocytes due to cell protein carbonylation following exposure to crotyl alcohol); Equus caballus [Fontaine 2002]
- crotyl alcohol + NAD+ -> crotonaldehyde + NADH (product: product is toxic in mouse hepatocytes due to cell protein carbonylation following exposure to crotyl alcohol); Mus musculus [Fontaine 2002]
- ethanol + NAD+ -> acetaldehyde + NADH; Homo sapiens [Plapp 2003]
- ethanol + NAD+ -> acetaldehyde + NADH (DH3 plays an important role in systemic ethanol metabolism at higher levels of blood ethanol through activation by cytoplasmic solution hydrophobicity); Mus musculus [Haseba 2006]
- ethanol + NAD+ -> acetaldehyde + NADH (chi-ADH plays an important role in the metabolism of long chain alcohols and aldehydes); Homo sapiens [Pares 1981]
- ethanol + NAD+ -> acetaldehyde + NADH (enzyme is responsible for the major ethanol oxidation capacity in the body. The products acetaldehyde and NADH are responsible for the most of the toxic effects and metabolic disturbances produced by ethanol ingestion); Homo sapiens [Herrera 1983]
- ethanol + NAD+ -> acetaldehyde + NADH (plays an important role in the metabolism of ethanol); Equus caballus [Gergel 1996]
- ethanol + NAD+ -> acetaldehyde + NADH (rate-limiting step of the alcoholic fermentation); Saccharomyces cerevisiae [Vanni 2002]
- ethanol + NAD+ -> acetaldehyde + NADH (role of the major liver isoenzyme A2 in ethanol metabolism); Mus musculus [Algar 1983]
- ethanol + NAD+ -> acetaldehyde + NADH (the anodic enzyme form may contribute significantly to alcohol elimination in man, particularly at high concentrations when the other enzyme species are saturated); Homo sapiens [Bosron 1977]
- ethanol + NAD+ -> acetaldehyde + NADH (the enzyme plays a significant role in first-pass metabolism of ethanol in human); Homo sapiens [Yin 1990]
- ethanol + NAD+ <=> acetaldehyde + NADH; Natronomonas pharaonis [Cao 2008]

References:
[Herrera 1983] Herrera, E.; Zorzano, A.; Fresneda, V. Comparative kinetics of human and rat liver alcohol dehydrogenase (1983), Biochem. Soc. Trans., 11, 729-730.
[Bosron 1977] Bosron, W.F.; Li, T.K. Isolation and characterization of an anodic form of human liver alcohol dehydrogenase (1977), Biochem. Biophys. Res. Commun., 74, 85-91.
[Pares 1981] Pares, X.; Vallee, B.L. New human liver alcohol dehydrogenase forms with unique kinetic characteristics (1981), Biochem. Biophys. Res. Commun., 98, 122-130.
[Bosron 1979] Bosron, W.F.; Li, T.K.; Dafeldecker, W.P.; Vallee, B.L. Human liver pig-alcohol dehydrogenase: kinetic and molecular properties (1979), Biochemistry, 18, 1101-1105.
[Adolph 1991] Adolph, H.W.; Maurer, P.; Schneider-Bernloehr, H.; Sartorius, C.; Zeppezauer, M. Substrate specificity and stereoselectivity of horse liver alcohol dehydrogenase. Kinetic evaluation of binding and activation parameters controlling the catalytic cycles of unbranched, acyclic secondary alcohols and ketones as substrates of the native and active-site-specific Co(II)-substituted enzyme (1991), Eur. J. Biochem., 201, 615-625.
[Dworschack 1977] Dworschack, R.T.; Plapp, B.V. Kinetics of native and activated isozymes of horse liver alcohol dehydrogenase (1977), Biochemistry, 16, 111-116.
[Benach 1999] Benach, J.; Atrian, S.; Gonzalez-Duarte, R.; Ladenstein, R. The catalytic reaction and inhibition mechanism of Drosophila alcohol dehydrogenase: observation of an enzyme-bound NAD-ketone adduct at 1.4 A resolution by X-ray crystallography (1999), J. Mol. Biol., 289, 335-355.
[Ryzewski 1980] Ryzewski, C.N.; Pietruszko, R. Kinetic mechanism of horse liver alcohol dehydrogenase SS (1980), Biochemistry, 19, 4843-4848.
[Winberg 1994] Winberg, J.O.; McKinley-McKee, J.S. Drosophila melanogaster alcohol dehydrogenase: product-inhibition studies (1994), Biochem. J., 301, 901-909.
[Keung 1988] Keung, W.M. A genuine organ specific alcohol dehydrogenase from hamster testes: isolation, characterization and developmental changes (1988), Biochem. Biophys. Res. Commun., 156, 38-45.
[Algar 1983] Algar, E.M.; Seeley, T.L.; Holmes, R.S. Purification and molecular properties of mouse alcohol dehydrogenase isozymes (1983), Eur. J. Biochem., 137, 139-147.
[Bauermeister 1978] Bauermeister, A.; Sargent, J. Purification and properties of an alcohol dehydrogenase from the liver and intestinal caecum of rainbow trout (Salmo gairdnerii) (1978), Biochem. Soc. Trans., 6, 222-224.
[Heinstra 1988] Heinstra, P.W.H.; Thoerig, G.E.W.; Scharloo, W.; Drenth, W.; Nolte, R.J.M. Kinetics and thermodynamics of ethanol oxidation catalyzed by genetic variants of the alcohol dehydrogenase from Drosophila melanogaster and D. simulans (1988), Biochim. Biophys. Acta, 967, 224-233.
[Kinoshita 1985] Kinoshita, S.; Kakizono, T.; Kadota, K.; Das, K.; Taguchi, H. Purification of two alcohol dehydrogenases from Zymomonas mobilis and their properties (1985), Appl. Microbiol. Biotechnol., 22, 249-254.
[Grondal 1983] Grondal, E.J.M.; Betz, A.; Kreuzberg, K. Partial purification and properties of alcohol dehydrogenase from unicellular green alga Chlamydomonas moewusii (1983), Phytochemistry, 22, 1695-1699.
[Stiborova 1979] Stiborova, M.; Leblova, S. Kinetics of the reaction catalysed by rape alcohol dehydrogenase (1979), Phytochemistry, 18, 23-24.
[Yabe 1992] Yabe, M.; Shitara, K.; Kawashima, J.; Shinoyama, H.; Ando, A.; Fujii, T. Purification and properties of an alcohol dehydrogenase isozyme from a methanol-using yeast, Candida sp. N-16 (1992), Biosci. Biotechnol. Biochem., 56, 338-339.
[Indrati 1992] Indrati, R.; Ohita, Y. Purification and properties of alcohol dehydrogenase from a mutant strain of Candida guilliermondii (1992), Can. J. Microbiol., 38, 953-957.
[Dickinson 1973] Dickinson, F.M.; Monger, G.P. A study of the kinetics and mechanism of yeast alcohol dehydrogenase with a variety of substrates (1973), Biochem. J., 131, 261-270.
[Ganzhorn 1987] Ganzhorn, A.J.; Green, D.W.; Hershey, A.D.; Gould, R.M.; Plapp, B.V. Kinetic characterization of yeast alcohol dehydrogenases. Amino acid residue 294 and substrate specificity (1987), J. Biol. Chem., 262, 3754-3761.
[Leskovac 1998] Leskovac, V.; Trivic, S.; Anderson, B.M. Use of competitive dead-end inhibitors to determine the chemical mechanism of action of yeast alcohol dehydrogenase (1998), Mol. Cell. Biochem., 178, 219-227.
[Yin 1990] Yin, S.J.; Wang, M.F.; Liao, C.S.; Chen, C.M.; Wu, C.W. Identification of a human stomach alcohol dehydrogenase with distinctive kinetic properties (1990), Biochem. Int., 22, 829-835.
[Gergel 1996] Gergel, D.; Cederbaum, A.I. Inhibition of the catalytic activity of alcohol dehydrogenase by nitric oxide is associated with S nitrosylation and the release of zinc (1996), Biochemistry, 35, 16186-16194.
[Gibbons 2004] Gibbons, B.J.; Hurley, T.D. Structure of three class I human alcohol dehydrogenases complexed with isoenzyme specific formamide inhibitors (2004), Biochemistry, 43, 12555-12562.
[Stroemberg 2004] Stroemberg, P.; Svensson, S.; Berst, K.B.; Plapp, B.V.; Höög, J.O. Enzymatic mechanism of low-activity mouse alcohol dehydrogenase 2 (2004), Biochemistry, 43, 1323-1328.
[LeBrun 2004] LeBrun, L.A.; Park, D.H.; Ramaswamy, S.; Plapp, B.V. Participation of histidine-51 in catalysis by horse liver alcohol dehydrogenase (2004), Biochemistry, 43, 3014-3026.
[Ceccarelli 2004] Ceccarelli, C.; Liang, Z.X.; Strickler, M.; Prehna, G.; Goldstein, B.M.; Klinman, J.P.; Bahnson, B.J. Crystal structure and amide H/D exchange of binary complexes of alcohol dehydrogenase from Bacillus stearothermophilus: insight into thermostability and cofactor binding (2004), Biochemistry, 43, 5266-5277.
[Kosjek 2004] Kosjek, B.; Stampfer, W.; Pogorevc, M.; Goessler, W.; Faber, K.; Kroutil, W. Purification and characterization of a chemotolerant alcohol dehydrogenase applicable to coupled redox reactions (2004), Biotechnol. Bioeng., 86, 55-62.
[Plapp 2003] Plapp, B.V.; Berst, K.B. Specificity of human alcohol dehydrogenase 1C*2 (gamma2gamma2) for steroids and simulation of the uncompetitive inhibition of ethanol metabolism (2003), Chem. Biol. Interact., 143-144, 183-193.
[Fontaine 2002] Fontaine, F.R.; Dunlop, R.A.; Petersen, D.R.; Burcham, P.C. Oxidative bioactivation of crotyl alcohol to the toxic endogenous aldehyde crotonaldehyde: association of protein carbonylation with toxicity in mouse hepatocytes (2002), Chem. Res. Toxicol., 15, 1051-1058.
[Leskovac 2002] Leskovac, V.; Trivic, S.; Pericin, D. The three zinc-containing alcohol dehydrogenases from bakers' yeast, Saccharomyces cerevisiae (2002), FEMS Yeast Res., 2, 481-494.
[Vanni 2002] Vanni, A.; Anfossi, L.; Pessione, E.; Giovannoli, C. Catalytic and spectroscopic characterisation of a copper-substituted alcohol dehydrogenase from yeast (2002), Int. J. Biol. Macromol., 30, 41-45.
[Chou 2002] Chou, C.F.; Lai, C.L.; Chang, Y.C.; Duester, G.; Yin, S.J. Kinetic mechanism of human class IV alcohol dehydrogenase functioning as retinol dehydrogenase (2002), J. Biol. Chem., 277, 25209-25216.
[Guy 2003a] Guy, J.E.; Isupov, M.N.; Littlechild, J.A. The structure of an alcohol dehydrogenase from the hyperthermophilic archaeon Aeropyrum pernix (2003), J. Mol. Biol., 331, 1041-1051.
[Levin 2004] Levin, I.; Meiri, G.; Peretz, M.; Burstein, Y.; Frolow, F. The ternary complex of Pseudomonas aeruginosa alcohol dehydrogenase with NADH and ethylene glycol (2004), Protein Sci., 13, 1547-1556.
[Koumanov 2003] Koumanov, A.; Benach, J.; Atrian, S.; Gonzalez-Duarte, R.; Karshikoff, A.; Ladenstein, R. The catalytic mechanism of Drosophila alcohol dehydrogenase: evidence for a proton relay modulated by the coupled ionization of the active site lysine/tyrosine pair and a NAD+ ribose OH switch (2003), Proteins, 51, 289-298.
[Machielsen 2006] Machielsen, R.; Uria, A.R.; Kengen, S.W.; van der Oost, J. Production and characterization of a thermostable alcohol dehydrogenase that belongs to the aldo-keto reductase uperfamily (2006), Appl. Environ. Microbiol., 72, 233-238.
[Haseba 2006] Haseba, T.; Duester, G.; Shimizu, A.; Yamamoto, I.; Kameyama, K.; Ohno, Y. In vivo contribution of class III alcohol dehydrogenase (ADH3) to alcohol metabolism through activation by cytoplasmic solution hydrophobicity (2006), Biochim. Biophys. Acta, 1762, 276-283.
[Kazuoka 2007] Kazuoka, T.; Oikawa, T.; Muraoka, I.; Kuroda, S.; Soda, K. A cold-active and thermostable alcohol dehydrogenase of a psychrotorelant from Antarctic seawater, Flavobacterium frigidimaris KUC-1 (2007), Extremophiles, 11, 257-267.
[Defilippi 2005] Defilippi, B.G.; Dandekar, A.M.; Kader, A.A. Relationship of ethylene biosynthesis to volatile production, related enzymes, and precursor availability in apple peel and flesh tissues (2005), J. Agric. Food Chem., 53, 3133-3141.
[Chong 2007] Chong, P.K.; Burja, A.M.; Radianingtyas, H.; Fazeli, A.; Wright, P.C. Proteome and transcriptional analysis of ethanol-grown Sulfolobus solfataricus P2 reveals ADH2, a potential alcohol dehydrogenase (2007), J. Proteome Res., 6, 3985-3994.
[Nie 2007] Nie, Y.; Xu, Y.; Mu, X.Q.; Wang, H.Y.; Yang, M.; Xiao, R. Purification, characterization, gene cloning, and expression of a novel alcohol dehydrogenase with anti-prelog stereospecificity from Candida parapsilosis (2007), Appl. Environ. Microbiol., 73, 3759-3764.
[Maestre 2008] Maestre, O.; Garcia-Martinez, T.; Peinado, R.A.; Mauricio, J.C. Effects of ADH2 overexpression in Saccharomyces bayanus during alcoholic fermentation (2008), Appl. Environ. Microbiol., 74, 702-707.
[Hess 2008] Hess, M.; Antranikian, G. Archaeal alcohol dehydrogenase active at increased temperatures and in the presence of organic solvents (2008), Appl. Microbiol. Biotechnol., 77, 1003-1013.
[Crichton 2007] Crichton, P.G.; Affourtit, C.; Moore, A.L. Identification of a mitochondrial alcohol dehydrogenase in Schizosaccharomyces pombe: new insights into energy metabolism (2007), Biochem. J., 401, 459-464.
[Meijers 2007] Meijers, R.; Adolph, H.W.; Dauter, Z.; Wilson, K.S.; Lamzin, V.S.; Cedergren-Zeppezauer, E.S. Structural evidence for a ligand coordination switch in liver alcohol dehydrogenase (2007), Biochemistry, 46, 5446-5454.
[Zhang 2007] Zhang, X.; Bruice, T.C. Temperature-dependent structure of the E x S complex of Bacillus stearothermophilus alcohol dehydrogenase (2007), Biochemistry, 46, 837-843.
[Lertwattanasakul 2007] Lertwattanasakul, N.; Sootsuwan, K.; Limtong, S.; Thanonkeo, P.; Yamada, M. Comparison of the gene expression patterns of alcohol dehydrogenase isozymes in the thermotolerant yeast Kluyveromyces marxianus and their physiological functions (2007), Biosci. Biotechnol. Biochem., 71, 1170-1182.
[Jelski 2008a] Jelski, W.; Zalewski, B.; Szmitkowski, M. The activity of class I, II, III, and IV alcohol dehydrogenase (ADH) isoenzymes and aldehyde dehydrogenase (ALDH) in liver cancer (2008), Digest. Dis. Sci., 53, 2550-2555.
[Cao 2008] Cao, Y.; Liao, L.; Xu, X.W.; Oren, A.; Wang, C.; Zhu, X.F.; Wu, M. Characterization of alcohol dehydrogenase from the haloalkaliphilic archaeon Natronomonas pharaonis (2008), Extremophiles, 12, 471-476.
[Reverter-Branchat 2007] Reverter-Branchat, G.; Cabiscol, E.; Tamarit, J.; Sorolla, M.A.; Angeles de la Torre, M.; Ros, J. Chronological and replicative life-span extension in Saccharomyces cerevisiae by increased dosage of alcohol dehydrogenase 1 (2007), Microbiology, 153, 3667-3676.
[Peng 2008] Peng, H.; Wu, G.; Shao, W. The aldehyde/alcohol dehydrogenase (AdhE) in relation to the ethanol formation in Thermoanaerobacter ethanolicus JW200 (2008), Anaerobe, 14, 125-127.
[Hoellrigl 2008] Hoellrigl, V.; Hollmann, F.; Kleeb, A.C.; Buehler, K.; Schmid, A. TADH, the thermostable alcohol dehydrogenase from Thermus sp. ATN1: a versatile new biocatalyst for organic synthesis (2008), Appl. Microbiol. Biotechnol., 81, 263-273.
[Staab 2008] Staab, C.A.; Hellgren, M.; Hoeoeg, J.O. Medium- and short-chain dehydrogenase/reductase gene and protein families: Dual functions of alcohol dehydrogenase 3: implications with focus on formaldehyde dehydrogenase and S-nitrosoglutathione reductase activities (2008), Cell. Mol. Life Sci., 65, 3950-3960.
[Cea 2009] Cea, G.; Wilson, L.; Bolivar, J.; Markovits, A.; Illanes, A. Effect of chain length on the activity of free and immobilized alcohol dehydrogenase towards aliphatic alcohols (2009), Enzyme Microb. Technol., 44, 135-138.
[Barzegar 2009] Barzegar, A.; Moosavi-Movahedi, A.; Pedersen, J.; Miroliaei, M. Comparative thermostability of mesophilic and thermophilic alcohol dehydrogenases: Stability-determining roles of proline residues and loop conformations (2009), Enzyme Microb. Technol., 45, 73-79.
[Jeon 2008] Jeon, Y.J.; Fong, J.C.; Riyanti, E.I.; Neilan, B.A.; Rogers, P.L.; Svenson, C.J. Heterologous expression of the alcohol dehydrogenase (adhI) gene from Geobacillus thermoglucosidasius strain M10EXG (2008), J. Biotechnol., 135, 127-133.
[Marino-Marmolejo 2009] Marino-Marmolejo, E.N.; De Leon-Rodriguez, A.; de la Rosa, A.P.; Santos, L. Heterologous expression and characterization of an alcohol dehydrogenase from the archeon Thermoplasma acidophilum (2009), Mol. Biotechnol., 42, 61-67.
[Pennacchio 2013a] Pennacchio, A.; Sannino, V.; Sorrentino, G.; Rossi, M.; Raia, C.A.; Esposito, L. Biochemical and structural characterization of recombinant short-chain NAD(H)-dependent dehydrogenase/reductase from Sulfolobus acidocaldarius highly enantioselective on diaryl diketone benzil (2013), Appl. Microbiol. Biotechnol., 97, 3949-3964.
[Pennacchio 2010a] Pennacchio, A.; Giordano, A.; Pucci, B.; Rossi, M.; Raia, C.A. Biochemical characterization of a recombinant short-chain NAD(H)-dependent dehydrogenase/reductase from Sulfolobus acidocaldarius (2010), Extremophiles, 14, 193-204.
[Suwannarangsee 2012] Suwannarangsee, S.; Kim, S.; Kim, O.C.; Oh, D.B.; Seo, J.W.; Kim, C.H.; Rhee, S.K.; Kang, H.A.; Chulalaksananukul, W.; Kwon, O. Characterization of alcohol dehydrogenase 3 of the thermotolerant methylotrophic yeast Hansenula polymorpha (2012), Appl. Microbiol. Biotechnol., 96, 697-709.
[Cederlund 2011] Cederlund, E.; Hedlund, J.; Hjelmqvist, L.; Jonsson, A.; Shafqat, J.; Norin, A.; Keung, W.M.; Persson, B.; Joernvall, H. Characterization of new medium-chain alcohol dehydrogenases adds resolution to duplications of the class I/III and the sub-class I genes (2011), Chem. Biol. Interact., 191, 8-13.
[Orywal 2011] Orywal, K.; Jelski, W.; Zdrodowski, M.; Szmitkowski, M. The activity of class I, II, III and IV alcohol dehydrogenase isoenzymes and aldehyde dehydrogenase in cervical cancer (2011), Clin. Biochem., 44, 1231-1234.
[Kube 2006] Kube, J.; Brokamp, C.; Machielsen, R.; van der Oost, J.; Maerkl, H. Influence of temperature on the production of an archaeal thermoactive alcohol dehydrogenase from Pyrococcus furiosus with recombinant Escherichia coli (2006), Extremophiles, 10, 221-227.
[Komatsu 2011] Komatsu, S.; Deschamps, T.; Thibaut, D.; Hiraga, S.; Kato, M.; Chiba, M.; Hashiguchi, A.; Tougou, M.; Shimamura, S.; Yasue, H. Characterization of a novel flooding stress-responsive alcohol dehydrogenase expressed in soybean roots (2011), Plant Mol. Biol., 77, 309-322.
[Wu 2013] Wu, X.; Zhang, C.; Orita, I.; Imanaka, T.; Fukui, T.; Xing, X.H. Thermostable alcohol dehydrogenase from Thermococcus kodakarensis KOD1 for enantioselective bioconversion of aromatic secondary alcohols (2013), Appl. Environ. Microbiol., 79, 2209-2217.
[Ying 2014] Ying, X.; Wang, Y.; Xiong, B.; Wu, T.; Xie, L.; Yu, M.; Wang, Z. Characterization of an allylic/benzyl alcohol dehydrogenase from Yokenella sp. strain WZY002, an organism potentially useful for the synthesis of alpha,beta-unsaturated alcohols from allylic aldehydes and ketones (2014), Appl. Environ. Microbiol., 80, 2399-2409.
[Loder 2015] Loder, A.J.; Zeldes, B.M.; Garrison, G.D.; Lipscomb, G.L.; Adams, M.W.; Kelly, R.M. Alcohol selectivity in a synthetic thermophilic n-butanol pathway is driven by biocatalytic and thermostability characteristics of constituent enzymes (2015), Appl. Environ. Microbiol., 81, 7187-7200.
[Kirmair 2015] Kirmair, L.; Seiler, D.L.; Skerra, A. Stability engineering of the Geobacillus stearothermophilus alcohol dehydrogenase and application for the synthesis of a polyamide 12 precursor (2015), Appl. Microbiol. Biotechnol., 99, 10501-10513.
[Chung 2015] Chung, D.; Cha, M.; Snyder, E.; Elkins, J.; Guss, A.; Westpheling, J. Cellulosic ethanol production via consolidated bioprocessing at 75°C by engineered Caldicellulosiruptor bescii (2015), Biotechnol. Biofuels, 8, 163.
[Oh 2014] Oh, B.R.; Heo, S.Y.; Lee, S.M.; Hong, W.K.; Park, J.M.; Jung, Y.R.; Kim, D.H.; Sohn, J.H.; Seo, J.W.; Kim, C.H. Production of 2-butanol from crude glycerol by a genetically-engineered Klebsiella pneumoniae strain (2014), Biotechnol. Lett., 36, 57-62.
[Kannuchamy 2016] Kannuchamy, S.; Mukund, N.; Saleena, L.M. Genetic engineering of Clostridium thermocellum DSM1313 for enhanced ethanol production (2016), BMC Biotechnol., 16, 34.
[Guagliardi 1996] Guagliardi, A.; Martino, M.; Iaccarino, I.; De Rosa, M.; Rossi, M.; Bartolucci, S. Purification and characterization of the alcohol dehydrogenase from a novel strain of Bacillus stearothermophilus growing at 70°C (1996), Int. J. Biochem. Cell Biol., 28, 239-246.
[Meadows 2014] Meadows, C.W.; Tsang, J.E.; Klinman, J.P. Picosecond-resolved fluorescence studies of substrate and cofactor-binding domain mutants in a thermophilic alcohol dehydrogenase uncover an extended network of communication (2014), J. Am. Chem. Soc., 136, 14821-14833.
[Meadows 2015] Meadows, C.W.; Balakrishnan, G.; Kier, B.L.; Spiro, T.G.; Klinman, J.P. Temperature-jump fluorescence provides evidence for fully reversible microsecond dynamics in a thermophilic alcohol dehydrogenase (2015), J. Am. Chem. Soc., 137, 10060-10063.
[Lo 2015] Lo, J.; Zheng, T.; Hon, S.; Olson, D.G.; Lynd, L.R. The bifunctional alcohol and aldehyde dehydrogenase gene, adhE, is necessary for ethanol production in Clostridium thermocellum and Thermoanaerobacterium saccharolyticum (2015), J. Bacteriol., 197, 1386-1393.
[Nagel 2013] Nagel, Z.D.; Cun, S.; Klinman, J.P. Identification of a long-range protein network that modulates active site dynamics in extremophilic alcohol dehydrogenases (2013), J. Biol. Chem., 288, 14087-14097.
[Akyol 2015] Akyol, I.; Ozcelik, F.G.; Karakas-Sen, A.; Ozkose, E.; Gezginc, Y.; Ekinci, M.S. Cloning and overexpression of the als, pflA, and adhB genes in Streptococcus thermophilus and their effects on metabolite formation (2015), Mol. Biotechnol., 57, 923-930.
[Biswas 2014] Biswas, R.; Prabhu, S.; Lynd, L.R.; Guss, A.M. Increase in ethanol yield via elimination of lactate production in an ethanol-tolerant mutant of Clostridium thermocellum (2014), PLoS ONE, 9, e86389.
[Brown 2011] Brown, S.; Guss, A.; Karpinets, T.; Parks, J.; Smolin, N.; Yang, S.; Land, M.; Klingeman, D.; Bhandiwad, A.; Rodriguez Jr., M.; Raman, B.; Shao, X.; Mielenz, J.; Smith, J.; Keller, M.; Lynd, L. Mutant alcohol dehydrogenase leads to improved ethanol tolerance in Clostridium thermocellum (2011), Proc. Natl. Acad. Sci. USA, 108, 13752-13757.
[Basen 2014] Basen, M.; Schut, G.J.; Nguyen, D.M.; Lipscomb, G.L.; Benn, R.A.; Prybol, C.J.; Vaccaro, B.J.; Poole, F.L.; Kelly, R.M.; Adams, M.W. Single gene insertion drives bioalcohol production by a thermophilic archaeon (2014), Proc. Natl. Acad. Sci. USA, 111, 17618-17623.
[Chung 2014] Chung, D.; Cha, M.; Guss, A.M.; Westpheling, J. Direct conversion of plant biomass to ethanol by engineered Caldicellulosiruptor bescii (2014), Proc. Natl. Acad. Sci. USA, 111, 8931-8936.
[Campbell 2013] Campbell, E.; Chuang, S.; Banta, S. Modular exchange of substrate-binding loops alters both substrate and cofactor specificity in a member of the aldo-keto reductase superfamily (2013), Protein Eng. Des. Sel., 26, 181-186.
[Takeda 2014] Takeda, M.; Anamizu, S.; Motomatsu, S.; Chen, X.; Thapa Chhetri, R. Identification and characterization of a mycobacterial NAD+-dependent alcohol dehydrogenase with superior reduction of diacetyl to (S)-acetoin (2014), Biosci. Biotechnol. Biochem., 78, 1879-1886.
[Hong 2015] Hong, S.H.; Ngo, H.P.; Kang, L.W.; Oh, D.K. Characterization of alcohol dehydrogenase from Kangiella koreensis and its application to production of all-trans-retinol (2015), Biotechnol. Lett., 37, 849-856.
[Borzecka 2013] Borzecka, W.; Lavandera, I.; Gotor, V. Synthesis of enantiopure fluorohydrins using alcohol dehydrogenases at high substrate concentrations (2013), J. Org. Chem., 78, 7312-7317.
[Keller 2017] Keller, M.W.; Lipscomb, G.L.; Nguyen, D.M.; Crowley, A.T.; Schut, G.J.; Scott, I.; Kelly, R.M.; Adams, M.W. Ethanol production by the hyperthermophilic archaeon Pyrococcus furiosus by expression of bacterial bifunctional alcohol dehydrogenases (2017), Microb. Biotechnol., 10, 1535-1545.
[Atteia 2003] Atteia, A.; van Lis, R.; Mendoza-Hernández, G.; Henze, K.; Martin, W.; Riveros-Rosas, H.; González-Halphen, D. Bifunctional aldehyde/alcohol dehydrogenase (ADHE) in chlorophyte algal mitochondria (2003), Plant Mol. Biol., 53, 175-188.
[Ashraf 2017a] Ashraf, R.; Rashid, N.; Kanai, T.; Imanaka, T.; Akhtar, M. Pcal_1311, an alcohol dehydrogenase homologue from Pyrobaculum calidifontis, displays NADH-dependent high aldehyde reductase activity (2017), Extremophiles, 21, 1101-1110.
[Beer 2018] Beer, B.; Pick, A.; Doering, M.; Lommes, P.; Sieber, V. Substrate scope of a dehydrogenase from Sphingomonas species A1 and its potential application in the synthesis of rare sugars and sugar derivatives (2018), Microb. Biotechnol., 11, 747-758 .
[Zhu 2006] Zhu, D.; Malik, H.; Hua, L. Asymmetric ketone reduction by a hyperthermophilic alcohol dehydrogenase. The substrate specificity, enantioselectivity and tolerance of organic solvents (2006), Tetrahedron Asymmetry, 17, 3010-3014 .
[Huang 2018] Huang, L.; Sayoga, G.; Hollmann, F.; Kara, S. Horse liver alcohol dehydrogenase-catalyzed oxidative lactamization of amino alcohols (2018), ACS Catal., 8, 8680-8684 .
[Haghighi 2020] Haghighi, O.; Moradi, M. In silico study of the structure and ligand interactions of alcohol dehydrogenase from cyanobacterium Synechocystis sp. PCC 6803 as a key enzyme for biofuel production (2020), Appl. Biochem. Biotechnol., 192, 1346-1367 .
[Plapp 2021] Plapp, B.; Subramanian, R. Alternative binding modes in abortive NADH-alcohol complexes of horse liver alcohol dehydrogenase (2021), Arch. Biochem. Biophys., 701, 108825 .
[Shah 2018] Shah, S.; Agera, R.; Sharma, P.; Sunder, A.; Bajwa, H.; James, H.; Gaikaiwari, R.; Wangikar, P. Development of biotransformation process for asymmetric reduction with novel anti-Prelog NADH-dependent alcohol dehydrogenases (2018), Process Biochem., 70, 71-78 .
[Guo 2019] Guo, X.; Feng, Y.; Wang, X.; Liu, Y.; Liu, W.; Li, Q.; Wang, J.; Xue, S.; Zhao, Z.K. Characterization of the substrate scope of an alcohol dehydrogenase commonly used as methanol dehydrogenase (2019), Bioorg. Med. Chem. Lett., 29, 1446-1449 .
[Van Lis 2017] Van Lis, R.; Popek, M.; Coute, Y.; Kosta, A.; Drapier, D.; Nitschke, W.; Atteia, A. Concerted up-regulation of aldehyde/alcohol dehydrogenase (ADHE) and starch in Chlamydomonas reinhardtii increases survival under dark anoxia (2017), J. Biol. Chem., 292, 2395-2410 .
[Ouyang 2021] Ouyang, Y.; Li, Q.; Kuang, X.; Wang, H.; Wu, J.; Ayepa, E.; Chen, H.; Abrha, G.; Zhang, Z.; Li, X.; Ma, M. YMR152W from Saccharomyces cerevisiae encoding a novel aldehyde reductase for detoxification of aldehydes derived from lignocellulosic biomass (2021), J. Biosci. Bioeng., 131, 39-46 .
[Pony 2020] Pony, P.; Rapisarda, C.; Terradot, L.; Marza, E.; Fronzes, R. Filamentation of the bacterial bi-functional alcohol/aldehyde dehydrogenase AdhE is essential for substrate channeling and enzymatic regulation (2020), Nat. Commun., 11, 1426 .